L-leucine biosynthesis in Campylobacter jejuni subsp. jejuni serotype O:23/36 (strain 81-176)

Class: Amino-acid biosynthesis

Sub-pathway: L-leucine from 3-methyl-2-oxobutanoate
Step 1 of 4: 2-isopropylmalate synthase, gene leuA (CJJ81176_0017), UniProt A1W1X2, EC 2.3.3.13
  3-methyl-2-oxobutanoate + acetyl-CoA + H2O = (2S)-2-isopropylmalate + CoA + H(+) [RHEA:21524]
  Cofactors: Mn(2+)
  Location: Cytoplasm
  Evidence for the pathway: by sequence model
Step 2 of 4: 3-isopropylmalate dehydratase large subunit, gene leuC (CJJ81176_0015), UniProt A1W1X0, EC 4.2.1.33
  (2R,3S)-3-isopropylmalate = (2S)-2-isopropylmalate [RHEA:32287]
  Cofactors: [4Fe-4S] cluster
  Evidence for the pathway: by sequence model
Step 2 of 4: 3-isopropylmalate dehydratase small subunit, gene leuD (CJJ81176_0014), UniProt A1W1W9, EC 4.2.1.33
  (2R,3S)-3-isopropylmalate = (2S)-2-isopropylmalate [RHEA:32287]
  Function: Catalyzes the isomerization between 2-isopropylmalate and 3-isopropylmalate, via the formation of 2-isopropylmaleate.
  Evidence for the pathway: by sequence model
